# TCL1B
Type: protein
Organism: Homo sapiens
Identifier: O95988
Protein name: T-cell leukemia/lymphoma protein 1B

Targets:
TCL1B up-regulates AKT (protein family) by binding. PMID 10983986
TCL1B up-regulates AKT1 by binding. PMID 10983986
TCL1B up-regulates AKT2 by binding. PMID 10983986